Operon: cecR-ybhGFSR
Species: Escherichia coli K-12 MG1655
Database: RegulonDB 14.5
Location: 825002-830643, reverse strand
Promoter sequences: the transcription start is the capital letter

Genes in order:
1. cecR (b0796): DNA-binding transcriptional dual regulator CecR
2. ybhG (b0795): HlyD_D23 family protein YbhG
3. ybhF (b0794): ABC exporter ATP binding subunit YbhF
4. ybhS (b0793): ABC exporter membrane subunit YbhS
5. ybhR (b0792): ABC exporter membrane subunit YbhR

Transcription units:
- cecR, ybhG, ybhF, ybhS, ybhR, from promoter cecRp (sigma70), start -26 from cecR, sequence cgttgctaaaattcttagccatactggacaactcccctatggagtcataatcttaatcaaTcatttgattaagaatggact; repressed by CecR. Weak evidence, PMID 32385082.
